Organism: Mycobacterium tuberculosis (strain ATCC 25618 / H37Rv)

Sub-pathway: L-histidine from 5-phospho-alpha-D-ribose 1-diphosphate
Step 1 of 9: ATP phosphoribosyltransferase, gene hisG (Rv2121c), UniProt P9WMN1, EC 2.4.2.17
  1-(5-phospho-beta-D-ribosyl)-ATP + diphosphate = 5-phospho-alpha-D-ribose 1-diphosphate + ATP [RHEA:18473] PMID:12511575
  Cofactors: Mg(2+)
  Regulation: Feedback inhibited by histidine. Also inhibited by AMP.
  Location: Cytoplasm
  Evidence for the pathway: by sequence model
Step 2 of 9: Phosphoribosyl-ATP pyrophosphatase, gene hisE (Rv2122c), UniProt P9WMM9, EC 3.6.1.31
  1-(5-phospho-beta-D-ribosyl)-ATP + H2O = 1-(5-phospho-beta-D-ribosyl)-5'-AMP + diphosphate + H(+) [RHEA:22828]
  Location: Cytoplasm
Step 3 of 9: Phosphoribosyl-AMP cyclohydrolase, gene hisI (Rv1606), UniProt P9WMM7, EC 3.5.4.19
  1-(5-phospho-beta-D-ribosyl)-5'-AMP + H2O = 1-(5-phospho-beta-D-ribosyl)-5-[(5-phospho-beta-D-ribosylamino)methylideneamino]imidazole-4-carboxamide [RHEA:20049]
  Cofactors: Mg(2+), Zn(2+)
  Location: Cytoplasm
  Evidence for the pathway: by sequence model
Step 4 of 9: Phosphoribosyl isomerase A, gene priA (Rv1603), UniProt P9WMM5, EC 5.3.1.16, 5.3.1.24
  1-(5-phospho-beta-D-ribosyl)-5-[(5-phospho-beta-D-ribosylamino)methylideneamino]imidazole-4-carboxamide = 5-[(5-phospho-1-deoxy-D-ribulos-1-ylimino)methylamino]-1-(5-phospho-beta-D-ribosyl)imidazole-4-carboxamide [RHEA:15469]
  N-(5-phospho-beta-D-ribosyl)anthranilate = 1-(2-carboxyphenylamino)-1-deoxy-D-ribulose 5-phosphate [RHEA:21540]
  Location: Cytoplasm
Step 5 of 9: Imidazole glycerol phosphate synthase subunit HisF, gene hisF (Rv1605), UniProt P9WMM3, EC 4.3.2.10
  5-[(5-phospho-1-deoxy-D-ribulos-1-ylimino)methylamino]-1-(5-phospho-beta-D-ribosyl)imidazole-4-carboxamide + L-glutamine = D-erythro-1-(imidazol-4-yl)glycerol 3-phosphate + 5-amino-1-(5-phospho-beta-D-ribosyl)imidazole-4-carboxamide + L-glutamate + H(+) [RHEA:24793]
  Location: Cytoplasm
  Function: IGPS catalyzes the conversion of PRFAR and glutamine to IGP, AICAR and glutamate. The HisF subunit catalyzes the cyclization activity that produces IGP and AICAR from PRFAR using the ammonia provided by the HisH subunit (By similarity).
Step 5 of 9: Imidazole glycerol phosphate synthase subunit HisH, gene hisH (Rv1602), UniProt P9WMM1, EC 4.3.2.10, 3.5.1.2
  5-[(5-phospho-1-deoxy-D-ribulos-1-ylimino)methylamino]-1-(5-phospho-beta-D-ribosyl)imidazole-4-carboxamide + L-glutamine = D-erythro-1-(imidazol-4-yl)glycerol 3-phosphate + 5-amino-1-(5-phospho-beta-D-ribosyl)imidazole-4-carboxamide + L-glutamate + H(+) [RHEA:24793]
  L-glutamine + H2O = L-glutamate + NH4(+) [RHEA:15889]
  Location: Cytoplasm
  Function: IGPS catalyzes the conversion of PRFAR and glutamine to IGP, AICAR and glutamate. The HisH subunit catalyzes the hydrolysis of glutamine to glutamate and ammonia as part of the synthesis of IGP and AICAR. The resulting ammonia molecule is channeled to the active site of HisF (By similarity).
Step 6 of 9: Imidazoleglycerol-phosphate dehydratase, gene hisB (Rv1601), UniProt P9WML9, EC 4.2.1.19
  D-erythro-1-(imidazol-4-yl)glycerol 3-phosphate = 3-(imidazol-4-yl)-2-oxopropyl phosphate + H2O [RHEA:11040] PMID:24311587
  Cofactors: Mn(2+)
  Regulation: Competitive inhibition by 3-amino-1,2,4-triazole (e.g. ATZ).
  Location: Cytoplasm
  Evidence for the pathway: experimental (PMID:24311587)
Step 7 of 9: Histidinol-phosphate aminotransferase, gene hisC (Rv1600), UniProt P9WML7, EC 2.6.1.9
  L-histidinol phosphate + 2-oxoglutarate = 3-(imidazol-4-yl)-2-oxopropyl phosphate + L-glutamate [RHEA:23744] PMID:26738801
  Cofactors: pyridoxal 5'-phosphate
  Regulation: Inhibited by 2-(N-morpholino)ethanesulfonic acid (MES).
  Evidence for the pathway: by sequence model
Step 8 of 9: Histidinol-phosphatase, gene hisN (Rv3137), UniProt P95189, EC 3.1.3.15
  L-histidinol phosphate + H2O = L-histidinol + phosphate [RHEA:14465]
  Cofactors: Mg(2+)
  Function: Catalyzes the dephosphorylation of histidinol-phosphate to histidinol, the direct precursor of histidine.
Step 9 of 9: Histidinol dehydrogenase, gene hisD (Rv1599), UniProt P9WNW9, EC 1.1.1.23
  L-histidinol + 2 NAD(+) + H2O = L-histidine + 2 NADH + 3 H(+) [RHEA:20641] PMID:21672513
  Cofactors: Zn(2+)
  Evidence for the pathway: by sequence model

Pathway: L-histidine biosynthesis (amino-acid biosynthesis) in Mycobacterium tuberculosis (strain ATCC 25618 / H37Rv).
